MTA2 (metastasis associated 1 family, member 2)
Signalling relations curated in SPIKE. Organism: Homo sapiens.

- Member of: Mi-2/NuRD (complex)
- Upstream: ATR regulates (effect not stated) MTA2 by phosphorylation. QIN [Mu 2007, PMID 17478428]
- Downstream: MTA2 inhibits (-) TP53 [Luo 2000, PMID 11099047]
- Interacts with: ESR1 [PMID 18451880]; MBD3 (IP) [PMID 12124384]; SPEN (IP) [PMID 16713569]